Left side:
- (3S)-hydroxy-(11Z)-docosenoyl-CoA [(3S)-hydroxy-(11Z)-docos-11-enoyl-CoA(4−)]: CHEBI:232889; formula C43H72N7O18P3S, charge -4; SMILES CCCCCCCCCC/C=C\CCCCCCC[C@H](O)CC(=O)SCCNC(=O)CCNC(=O)[C@H](O)C(C)(C)COP(=O)([O-])OP(=O)([O-])OC[C@H]1O[C@@H](n2cnc3c(N)ncnc32)[C@H](O)[C@@H]1OP(=O)([O-])[O-]
- NAD(+) [NAD(1−)]: CHEBI:57540; formula C21H26N7O14P2, charge -1; SMILES NC(=O)c1ccc[n+]([C@@H]2O[C@H](COP(=O)([O-])OP(=O)([O-])OC[C@H]3O[C@@H](n4cnc5c(N)ncnc54)[C@H](O)[C@@H]3O)[C@@H](O)[C@H]2O)c1
Right side:
- 3-oxo-(11Z)-docosenoyl-CoA [3-oxo-(11Z)-docos-11-enoyl-CoA(4−)]: CHEBI:232890; formula C43H70N7O18P3S, charge -4; SMILES CCCCCCCCCC/C=C\CCCCCCCC(=O)CC(=O)SCCNC(=O)CCNC(=O)[C@H](O)C(C)(C)COP(=O)([O-])OP(=O)([O-])OC[C@H]1O[C@@H](n2cnc3c(N)ncnc32)[C@H](O)[C@@H]1OP(=O)([O-])[O-]
- NADH [NADH(2−)]: CHEBI:57945; formula C21H27N7O14P2, charge -2; SMILES NC(=O)C1=CN([C@@H]2O[C@H](COP(=O)([O-])OP(=O)([O-])OC[C@H]3O[C@@H](n4cnc5c(N)ncnc54)[C@H](O)[C@@H]3O)[C@@H](O)[C@H]2O)C=CC1
- H(+) [hydron]: CHEBI:15378; formula H, charge 1; SMILES [H+]
Reaction SMILES (left to right): CCCCCCCCCC/C=C\CCCCCCC[C@H](O)CC(=O)SCCNC(=O)CCNC(=O)[C@H](O)C(C)(C)COP(=O)([O-])OP(=O)([O-])OC[C@H]1O[C@@H](N2C=NC3=C2N=CN=C3N)[C@H](O)[C@@H]1OP(=O)([O-])[O-].NC(=O)C1=CC=C[N+]([C@@H]2O[C@H](COP(=O)([O-])OP(=O)([O-])OC[C@H]3O[C@@H](N4C=NC5=C4N=CN=C5N)[C@H](O)[C@@H]3O)[C@@H](O)[C@H]2O)=C1>>CCCCCCCCCC/C=C\CCCCCCCC(=O)CC(=O)SCCNC(=O)CCNC(=O)[C@H](O)C(C)(C)COP(=O)([O-])OP(=O)([O-])OC[C@H]1O[C@@H](N2C=NC3=C2N=CN=C3N)[C@H](O)[C@@H]1OP(=O)([O-])[O-].NC(=O)C1=CN([C@@H]2O[C@H](COP(=O)([O-])OP(=O)([O-])OC[C@H]3O[C@@H](N4C=NC5=C4N=CN=C5N)[C@H](O)[C@@H]3O)[C@@H](O)[C@H]2O)C=CC1.[H+]
Status: preliminary, chemically balanced.

Literature: PMID:7042878

These participants make up RHEA:83327: (3S)-hydroxy-(11Z)-docosenoyl-CoA + NAD(+) = 3-oxo-(11Z)-docosenoyl-CoA + NADH + H(+)
Comment: Inferred from experimental evidence in parent RHEA:52656.
Specific form of: a long-chain (3S)-3-hydroxy fatty acyl-CoA + NAD(+) = a long-chain 3-oxo-fatty acyl-CoA + NADH + H(+) (RHEA:52656)
